MMP2: pathway-derived functional interactions
Reactome functional interaction network. Organism: Homo sapiens.

MMP2 acts on [activation] HBEGF.
MMP2 acts on [catalysis] ACAN, ACTA1, ACTA2, ACTB, ACTBL2, ACTC1, ACTG1, ACTG2, ACTR2, BCAN, CDH1, CDH3, CTNNA1, CTNNA2, CTNNB1, DCN, EFNB1, EFNB2, EFNB3, EPHB1, EPHB2, EPHB3, EPHB4, EPHB6, IGF1, IGF2, IGFALS, IGFBP3, JUP, LAMA3, LAMB3, LAMC2, OPTC, SCUBE3.
MMP2 acts on and is acted on by [catalysis] MMP1.
MMP2 is acted on by [activation] ANGPT1, SRC, TEK.
MMP2 is acted on by [catalysis, same complex, shared input] MMP14.
MMP2 is acted on by [catalysis] MMP7.
MMP2 is acted on by [expression control] ATF3, CEBPA, ETV4, FLI1, FOS, JUN, KCNH2, SP1, SPI1, TFAP2A, TP53.
MMP2 is functionally linked, without direction, to [same complex, shared input] CD44, ITGAM, ITGB2, SDC2, TIMP2.
MMP2 is inhibited by (-) [inhibition] COL18A1, SPOCK3.